Glucose (part 14 of 14)
Rattus norvegicus, Comparative Toxicogenomics Database, MeSH D005947

- NOX4 protein inhibits the reaction [farrerol inhibits the reaction [Glucose results in increased reactive oxygen species biosynthetic process]], in Mesangial Cells, Cells, Cultured, Intracellular Space (PMID 31838053)
- PRKCB protein affects the reaction [[Glucose results in increased reactive oxygen species biosynthetic process] which results in increased abundance of Reactive Oxygen Species], in Aorta, Thoracic, Myocytes, Smooth Muscle, Cells, Cultured (PMID 19854265)
- prolinedithiocarbamate inhibits the reaction [Glucose results in increased reactive oxygen species biosynthetic process], in Mesangial Cells, Cell Line (PMID 30031708)
- puerarin inhibits the reaction [[Glucose results in increased reactive oxygen species biosynthetic process] which results in increased abundance of Reactive Oxygen Species], in Aorta, Thoracic, Myocytes, Smooth Muscle, Cells, Cultured (PMID 19854265)
- Resveratrol inhibits the reaction [Glucose results in increased reactive oxygen species biosynthetic process], in Myocytes, Cardiac, Cells, Cultured (PMID 26054749)
- Resveratrol inhibits the reaction [Glucose results in increased reactive oxygen species biosynthetic process], in Muscle, Smooth, Vascular, Cells, Cultured (PMID 24971582)
- Resveratrol inhibits the reaction [Glucose results in increased reactive oxygen species biosynthetic process], in PC12 Cells (PMID 25471227)
- rhodioloside inhibits the reaction [Glucose results in increased reactive oxygen species biosynthetic process], in Cell Line (PMID 29031534)
- sesamin inhibits the reaction [Glucose results in increased reactive oxygen species biosynthetic process], in PC12 Cells (PMID 22524206)
- TXNIP protein affects the reaction [Glucose results in increased reactive oxygen species biosynthetic process], in Cell Line (PMID 29031534)
- 2-(4-morpholinyl)-8-phenyl-4H-1-benzopyran-4-one inhibits the reaction [Glucose results in increased reactive oxygen species metabolic process], in Kidney, Mesangial Cells, Cell Line (PMID 23159718)
- 4-(5-benzo(1,3)dioxol-5-yl-4-pyridin-2-yl-1H-imidazol-2-yl)benzamide inhibits the reaction [Glucose results in increased reactive oxygen species metabolic process], in Kidney, Mesangial Cells, Cell Line (PMID 23159718)
- Acetylcysteine inhibits the reaction [Glucose results in increased reactive oxygen species metabolic process], in Kidney, Mesangial Cells, Cell Line (PMID 23159718)
- cobaltiprotoporphyrin inhibits the reaction [Glucose results in increased reactive oxygen species metabolic process], in Myocytes, Cardiac, Cells, Cultured (PMID 24810525)
- deuterohemin-alanyl-histidyl-threonyl-valyl-glutamyl-lysine inhibits the reaction [Glucose results in increased reactive oxygen species metabolic process], in Pancreas, Cell Line (PMID 24946264)
- diallyl trisulfide inhibits the reaction [Glucose results in increased reactive oxygen species metabolic process], in Heart, Cell Line (PMID 23453443)
- Glucose affects reactive oxygen species metabolic process, in Kidney Tubules, Proximal, Cell Line, Transformed (PMID 29211853)
- [Glucose affects reactive oxygen species metabolic process] which results in increased abundance of Reactive Oxygen Species, in Kidney Tubules, Proximal, Cell Line, Transformed (PMID 29211853)
- Glucose results in increased reactive oxygen species metabolic process, in Hepatocytes, Cells, Cultured (PMID 23192364)
- Glucose results in increased reactive oxygen species metabolic process, in Heart, Cell Line (PMID 23453443)
- Glucose results in increased reactive oxygen species metabolic process, in Pancreas, Cell Line (PMID 24946264)
- Glucose results in increased reactive oxygen species metabolic process, in Heart, Myoblasts, Cell Line (PMID 24399619)
- Glucose results in increased reactive oxygen species metabolic process, in Myocytes, Cardiac, Cells, Cultured (PMID 24810525)
- Glucose results in increased reactive oxygen species metabolic process, in Kidney, Mesangial Cells, Cell Line (PMID 23159718)
- HMOX1 protein affects the reaction [Propofol inhibits the reaction [Glucose results in increased reactive oxygen species metabolic process]], in Heart, Myoblasts, Cell Line (PMID 24810525)
- naringenin inhibits the reaction [Glucose results in increased reactive oxygen species metabolic process], in Hepatocytes, Cells, Cultured (PMID 23192364)
- naringin inhibits the reaction [Glucose results in increased reactive oxygen species metabolic process], in Heart, Myoblasts, Cell Line (PMID 24399619)
- NFE2L2 mutant form inhibits the reaction [diallyl trisulfide inhibits the reaction [Glucose results in increased reactive oxygen species metabolic process]], in Heart, Cell Line (PMID 23453443)
- [Oxygen deficiency co-treated with Glucose deficiency co-treated with Oxygen] results in increased reactive oxygen species metabolic process, in PC12 Cells (PMID 23421680)
- Propofol inhibits the reaction [Glucose results in increased reactive oxygen species metabolic process], in Myocytes, Cardiac, Cells, Cultured (PMID 24810525)
- Propofol inhibits the reaction [Glucose results in increased reactive oxygen species metabolic process], in Heart, Myoblasts, Cell Line (PMID 24810525)
- Resveratrol inhibits the reaction [[Oxygen deficiency co-treated with Glucose deficiency co-treated with Oxygen] results in increased reactive oxygen species metabolic process], in PC12 Cells (PMID 23421680)
- STAT3 protein affects the reaction [Propofol inhibits the reaction [Glucose results in increased reactive oxygen species metabolic process]], in Heart, Myoblasts, Cell Line (PMID 24810525)
- trigonelline inhibits the reaction [[Glucose affects reactive oxygen species metabolic process] which results in increased abundance of Reactive Oxygen Species], in Kidney Tubules, Proximal, Cell Line, Transformed (PMID 29211853)
- zinc protoporphyrin inhibits the reaction [cobaltiprotoporphyrin inhibits the reaction [Glucose results in increased reactive oxygen species metabolic process]], in Myocytes, Cardiac, Cells, Cultured (PMID 24810525)
- 15-Hydroxy-11 alpha,9 alpha-(epoxymethano)prosta-5,13-dienoic Acid inhibits the reaction [notoginsenoside R1 inhibits the reaction [[Oxygen co-treated with [Oxygen deficiency co-treated with Glucose deficiency]] results in decreased regulation of actin cytoskeleton organization]], in Myocytes, Cardiac, Cell Line (PMID 25305180)
- notoginsenoside R1 inhibits the reaction [[Oxygen co-treated with [Oxygen deficiency co-treated with Glucose deficiency]] results in decreased regulation of actin cytoskeleton organization], in Myocytes, Cardiac, Cell Line (PMID 25305180)
- [Oxygen co-treated with [Oxygen deficiency co-treated with Glucose deficiency]] results in decreased regulation of actin cytoskeleton organization, in Myocytes, Cardiac (PMID 25305180)
- Y 27632 inhibits the reaction [[Oxygen co-treated with [Oxygen deficiency co-treated with Glucose deficiency]] results in decreased regulation of actin cytoskeleton organization], in Myocytes, Cardiac, Cell Line (PMID 25305180)
- Glucose deficiency inhibits the reaction [Canagliflozin affects regulation of anatomical structure size], in Adrenal Glands (PMID 28916336)
- [argan oil co-treated with Glucose] affects regulation of cell size, in Epididymis, Adipocytes (PMID 29165388)
- Glucose affects regulation of chromosome condensation, in Hepatocytes, Cells, Cultured (PMID 23192364)
- naringenin affects the reaction [Glucose affects regulation of chromosome condensation], in Hepatocytes, Cells, Cultured (PMID 23192364)
- 2-(2-amino-3-methoxyphenyl)-4H-1-benzopyran-4-one inhibits the reaction [[sphingosine 1-phosphate co-treated with Glucose] affects regulation of ERK1 and ERK2 cascade], in Mesangial Cells, Cells, Cultured (PMID 22406263)
- [JTE 013 binds to and results in decreased activity of S1PR2 protein] inhibits the reaction [[sphingosine 1-phosphate co-treated with Glucose] affects regulation of ERK1 and ERK2 cascade], in Mesangial Cells, Cells, Cultured (PMID 22406263)
- [sphingosine 1-phosphate co-treated with Glucose] affects regulation of ERK1 and ERK2 cascade, in Mesangial Cells, Cells, Cultured (PMID 22406263)
- [Insulin co-treated with Glucose co-treated with ClinOleic] inhibits the reaction [Bupivacaine affects regulation of heart rate], in Heart (PMID 28565972)
- 3-methyladenine inhibits the reaction [N-(1,3-benzodioxol-5-ylmethyl)-2,6-dichlorobenzamide inhibits the reaction [Glucose affects regulation of mitochondrial membrane potential]], in Heart, Myoblasts, Cell Line (PMID 29128638)
- bafilomycin A1 inhibits the reaction [N-(1,3-benzodioxol-5-ylmethyl)-2,6-dichlorobenzamide inhibits the reaction [Glucose affects regulation of mitochondrial membrane potential]], in Heart, Myoblasts, Cell Line (PMID 29128638)
- cinnamic acid inhibits the reaction [Glucose affects regulation of mitochondrial membrane potential], in Heart, Myoblasts, Cell Line (PMID 30144576)
- gastrodin inhibits the reaction [Glucose affects regulation of mitochondrial membrane potential], in Myocytes, Cardiac, Cell Line, Mitochondria (PMID 33764184)
- Glucose affects regulation of mitochondrial membrane potential, in Hepatocytes, Cells, Cultured (PMID 23192364)
- Glucose affects regulation of mitochondrial membrane potential, in Heart, Myoblasts, Cell Line (PMID 24399619, 29128638, 30144576)
- Glucose affects regulation of mitochondrial membrane potential, in Pancreas, Islets of Langerhans, Cells, Cultured (PMID 22643931)
- Glucose affects regulation of mitochondrial membrane potential, in Embryo, Mammalian, Hippocampus, Neurons, Cells, Cultured (PMID 27234048)
- Glucose affects regulation of mitochondrial membrane potential, in Myocytes, Cardiac, Cell Line, Mitochondria (PMID 33764184)
- Metformin inhibits the reaction [Glucose affects regulation of mitochondrial membrane potential], in Heart, Myoblasts, Cell Line (PMID 30144576)
- N-(1,3-benzodioxol-5-ylmethyl)-2,6-dichlorobenzamide inhibits the reaction [Glucose affects regulation of mitochondrial membrane potential], in Heart, Myoblasts, Cell Line (PMID 29128638)
- naringenin inhibits the reaction [Glucose affects regulation of mitochondrial membrane potential], in Hepatocytes, Cells, Cultured (PMID 23192364)
- naringin inhibits the reaction [Glucose affects regulation of mitochondrial membrane potential], in Heart, Myoblasts, Cell Line (PMID 24399619)
- Sirolimus promotes the reaction [N-(1,3-benzodioxol-5-ylmethyl)-2,6-dichlorobenzamide inhibits the reaction [Glucose affects regulation of mitochondrial membrane potential]], in Heart, Myoblasts, Cell Line (PMID 29128638)
- STIM1 protein affects the reaction [Glucose affects regulation of mitochondrial membrane potential], in Embryo, Mammalian, Hippocampus, Neurons, Cells, Cultured (PMID 27234048)
- ULK1 protein affects the reaction [Glucose affects regulation of mitochondrial membrane potential], in Heart, Myoblasts, Cell Line (PMID 29128638)
- ULK1 protein affects the reaction [N-(1,3-benzodioxol-5-ylmethyl)-2,6-dichlorobenzamide inhibits the reaction [Glucose affects regulation of mitochondrial membrane potential]], in Heart, Myoblasts, Cell Line (PMID 29128638)
- 2-(2-amino-3-methoxyphenyl)-4H-1-benzopyran-4-one inhibits the reaction [[sphingosine 1-phosphate co-treated with Glucose] affects regulation of p38MAPK cascade], in Mesangial Cells, Cells, Cultured (PMID 22406263)
- [JTE 013 binds to and results in decreased activity of S1PR2 protein] inhibits the reaction [[sphingosine 1-phosphate co-treated with Glucose] affects regulation of p38MAPK cascade], in Mesangial Cells, Cells, Cultured (PMID 22406263)
- [sphingosine 1-phosphate co-treated with Glucose] affects regulation of p38MAPK cascade, in Mesangial Cells, Cells, Cultured (PMID 22406263)
- [Oxygen deficiency co-treated with Glucose deficiency] affects regulation of synaptic plasticity, in CA1 Region, Hippocampal (PMID 25966616)
- argan oil inhibits the reaction [Glucose affects regulation of systemic arterial blood pressure], in Heart (PMID 29165388)
- Glucose affects regulation of systemic arterial blood pressure, in Heart (PMID 29165388)
- [Insulin co-treated with Glucose co-treated with ClinOleic] inhibits the reaction [Bupivacaine affects regulation of systemic arterial blood pressure], in Heart (PMID 28565972)
- Glucose affects regulation of ventricular cardiac muscle cell action potential, in Heart Ventricles, Myocytes, Cardiac, Cells, Cultured (PMID 31729781)
- MIR195 affects the reaction [Glucose affects regulation of ventricular cardiac muscle cell action potential], in Heart Ventricles, Myocytes, Cardiac, Cells, Cultured (PMID 31729781)
- Glucose affects regulation of ventricular cardiac muscle cell membrane repolarization, in Heart Ventricles (PMID 11357477)
- Glutathione inhibits the reaction [Glucose affects regulation of ventricular cardiac muscle cell membrane repolarization], in Heart Ventricles (PMID 11357477)
- Verapamil inhibits the reaction [Glucose affects regulation of ventricular cardiac muscle cell membrane repolarization], in Heart Ventricles (PMID 11357477)
- gastrodin inhibits the reaction [Glucose results in increased release of cytochrome c from mitochondria], in Myocytes, Cardiac, Cell Line (PMID 33764184)
- Glucose results in increased release of cytochrome c from mitochondria, in Myocytes, Cardiac, Cell Line (PMID 33764184)
- [Glucose results in increased release of sequestered calcium ion into cytosol] which affects the abundance of Calcium, in Islets of Langerhans, Cells, Cultured (PMID 33606677)
- imeglimin promotes the reaction [[Glucose results in increased release of sequestered calcium ion into cytosol] which affects the abundance of Calcium], in Islets of Langerhans, Cells, Cultured (PMID 33606677)
- 3-(2,4-dichloro-5-methoxyphenyl)-2-sulfanyl-4(3H)-quinazolinone inhibits the reaction [Glucose results in decreased response to anesthetic], in Myocytes, Cardiac, Cells, Cultured (PMID 27684054)
- 3-(2,4-dichloro-5-methoxyphenyl)-2-sulfanyl-4(3H)-quinazolinone inhibits the reaction [[Glucose results in decreased response to anesthetic] which results in decreased susceptibility to Sevoflurane], in Myocytes, Cardiac, Cells, Cultured (PMID 27684054)
- Glucose results in decreased response to anesthetic, in Myocytes, Cardiac, Cells, Cultured (PMID 27684054)
- [Glucose results in decreased response to anesthetic] which results in decreased susceptibility to Sevoflurane, in Myocytes, Cardiac, Cells, Cultured (PMID 27684054)
- [Resveratrol results in increased response to insulin] which results in decreased chemical synthesis of Glucose, in Liver (PMID 25849131)
- Acetylcysteine inhibits the reaction [Glucose results in increased response to oxidative stress], in Mesangial Cells, Cells, Cultured (PMID 18791325)
- Glucose results in increased response to oxidative stress, in Epithelium (PMID 12566067)
- Glucose results in increased response to oxidative stress, in Mesangial Cells, Cells, Cultured (PMID 18791325)
- cinnamic acid inhibits the reaction [Glucose results in increased sorbitol biosynthetic process], in Heart, Myoblasts, Cell Line (PMID 30144576)
- Glucose results in increased sorbitol biosynthetic process, in Heart, Myoblasts, Cell Line (PMID 30144576)
- Metformin inhibits the reaction [Glucose results in increased sorbitol biosynthetic process], in Heart, Myoblasts, Cell Line (PMID 30144576)
- Glucose results in increased stress-activated MAPK cascade, in Heart, Myoblasts, Cell Line (PMID 24399619)
- Glucose results in decreased succinate dehydrogenase (ubiquinone) activity, in PC12 Cells, Mitochondria (PMID 31639451)
- LONP1 protein affects the reaction [SRT1720 inhibits the reaction [Glucose results in decreased succinate dehydrogenase (ubiquinone) activity]], in PC12 Cells, Mitochondria (PMID 31639451)
- SRT1720 inhibits the reaction [Glucose results in decreased succinate dehydrogenase (ubiquinone) activity], in PC12 Cells, Mitochondria (PMID 31639451)
- argan oil inhibits the reaction [[Glucose affects superoxide anion generation] which results in increased abundance of Superoxides], in Aorta (PMID 27161594)
- argan oil inhibits the reaction [[Glucose affects superoxide anion generation] which results in increased abundance of Superoxides], in Aorta, Thoracic (PMID 29165388)
- argan oil inhibits the reaction [[Glucose affects superoxide anion generation] which results in increased abundance of Superoxides], in Muscle, Skeletal (PMID 29165388)
- argan oil inhibits the reaction [[Glucose affects superoxide anion generation] which results in increased abundance of Superoxides], in Epididymis (PMID 29165388)
- cinnamic acid inhibits the reaction [Glucose results in increased superoxide anion generation], in Heart, Myoblasts, Cell Line, Mitochondria (PMID 30144576)
- [Corn Oil co-treated with Glucose] affects superoxide anion generation, in Aorta, Thoracic (PMID 29165388)
- [Corn Oil co-treated with Glucose] affects superoxide anion generation, in Muscle, Skeletal (PMID 29165388)
- [Corn Oil co-treated with Glucose] affects superoxide anion generation, in Epididymis (PMID 29165388)
- [[Corn Oil co-treated with Glucose] affects superoxide anion generation] which results in increased abundance of Superoxides, in Aorta, Thoracic (PMID 29165388)
- [[Corn Oil co-treated with Glucose] affects superoxide anion generation] which results in increased abundance of Superoxides, in Muscle, Skeletal (PMID 29165388)
- [[Corn Oil co-treated with Glucose] affects superoxide anion generation] which results in increased abundance of Superoxides, in Epididymis (PMID 29165388)
- Glucose affects superoxide anion generation, in Aorta (PMID 27161594)
- Glucose affects superoxide anion generation, in Aorta, Thoracic (PMID 29165388)
- Glucose affects superoxide anion generation, in Muscle, Skeletal (PMID 29165388)
- Glucose affects superoxide anion generation, in Epididymis (PMID 29165388)
- [Glucose affects superoxide anion generation] which results in increased abundance of Superoxides, in Aorta (PMID 27161594)
- [Glucose affects superoxide anion generation] which results in increased abundance of Superoxides, in Aorta, Thoracic (PMID 29165388)
- [Glucose affects superoxide anion generation] which results in increased abundance of Superoxides, in Muscle, Skeletal (PMID 29165388)
- [Glucose affects superoxide anion generation] which results in increased abundance of Superoxides, in Epididymis (PMID 29165388)
- Glucose results in increased superoxide anion generation, in Embryo, Mammalian, Sensory Receptor Cells, Cells, Cultured, Mitochondria (PMID 22413817)
- Glucose results in increased superoxide anion generation, in PC12 Cells (PMID 22524206)
- Glucose results in increased superoxide anion generation, in Heart, Myoblasts, Cell Line, Mitochondria (PMID 30144576)
- KU-32 compound inhibits the reaction [Glucose results in increased superoxide anion generation], in Embryo, Mammalian, Sensory Receptor Cells, Cells, Cultured, Mitochondria (PMID 22413817)
- Metformin inhibits the reaction [Glucose results in increased superoxide anion generation], in Heart, Myoblasts, Cell Line, Mitochondria (PMID 30144576)
- Quercetin inhibits the reaction [Glucose results in increased superoxide anion generation], in PC12 Cells (PMID 22524206)
- sesamin inhibits the reaction [Glucose results in increased superoxide anion generation], in PC12 Cells (PMID 22524206)
- 4-benzyl-2-methyl-1,2,4-thiadiazolidine-3,5-dione inhibits the reaction [gastrodin inhibits the reaction [Glucose results in decreased superoxide dismutase activity]], in Myocytes, Cardiac, Cell Line (PMID 33764184)
- Artesunate inhibits the reaction [Glucose results in decreased superoxide dismutase activity], in Mesangial Cells, Cell Line (PMID 30031708)
- cinnamic acid inhibits the reaction [Glucose results in decreased superoxide dismutase activity], in Heart, Myoblasts, Cell Line (PMID 30144576)
- cobaltiprotoporphyrin inhibits the reaction [Glucose results in decreased superoxide dismutase activity], in Myocytes, Cardiac, Cells, Cultured (PMID 24810525)
- ethyl 6-(N-(2-chloro-4-fluorophenyl)sulfamoyl)cyclohex-1-ene-1-carboxylate inhibits the reaction [Glucose results in decreased superoxide dismutase activity], in Mesangial Cells, Cell Line (PMID 30031708)
- farrerol inhibits the reaction [Glucose results in decreased superoxide dismutase activity], in Mesangial Cells, Cells, Cultured (PMID 31838053)
- gastrodin inhibits the reaction [Glucose results in decreased superoxide dismutase activity], in Myocytes, Cardiac, Cell Line (PMID 33764184)
- Glucose results in decreased superoxide dismutase activity, in Hepatocytes, Cells, Cultured (PMID 23192364)
- Glucose results in decreased superoxide dismutase activity, in Myocytes, Cardiac, Cells, Cultured (PMID 24810525, 26054749)
- Glucose results in decreased superoxide dismutase activity, in Muscle, Smooth, Vascular, Cells, Cultured (PMID 24971582)
- Glucose results in decreased superoxide dismutase activity, in PC12 Cells (PMID 22524206)
- Glucose results in decreased superoxide dismutase activity, in Cell Line (PMID 29031534)
- Glucose results in decreased superoxide dismutase activity, in Mesangial Cells, Cell Line (PMID 30031708)
- Glucose results in decreased superoxide dismutase activity, in Heart, Myoblasts, Cell Line (PMID 30144576)
- Glucose results in decreased superoxide dismutase activity, in Mesangial Cells, Cells, Cultured (PMID 31838053)
- Glucose results in decreased superoxide dismutase activity, in Myocytes, Cardiac, Cell Line (PMID 33764184)
- Metformin inhibits the reaction [Glucose results in decreased superoxide dismutase activity], in Heart, Myoblasts, Cell Line (PMID 30144576)
- naringenin inhibits the reaction [Glucose results in decreased superoxide dismutase activity], in Hepatocytes, Cells, Cultured (PMID 23192364)
- NFE2L2 protein affects the reaction [gastrodin inhibits the reaction [Glucose results in decreased superoxide dismutase activity]], in Myocytes, Cardiac, Cell Line (PMID 33764184)
- [Oxygen deficiency co-treated with Glucose deficiency co-treated with Oxygen] results in decreased superoxide dismutase activity, in PC12 Cells (PMID 23421680)
- prolinedithiocarbamate inhibits the reaction [Glucose results in decreased superoxide dismutase activity], in Mesangial Cells, Cell Line (PMID 30031708)
- Propofol inhibits the reaction [Glucose results in decreased superoxide dismutase activity], in Myocytes, Cardiac, Cells, Cultured (PMID 24810525)
- Quercetin inhibits the reaction [Glucose results in decreased superoxide dismutase activity], in PC12 Cells (PMID 22524206)
- Resveratrol inhibits the reaction [Glucose results in decreased superoxide dismutase activity], in Myocytes, Cardiac, Cells, Cultured (PMID 26054749)
- Resveratrol inhibits the reaction [Glucose results in decreased superoxide dismutase activity], in Muscle, Smooth, Vascular, Cells, Cultured (PMID 24971582)
- Resveratrol inhibits the reaction [[Oxygen deficiency co-treated with Glucose deficiency co-treated with Oxygen] results in decreased superoxide dismutase activity], in PC12 Cells (PMID 23421680)
- rhodioloside inhibits the reaction [Glucose results in decreased superoxide dismutase activity], in Cell Line (PMID 29031534)
- sesamin inhibits the reaction [Glucose results in decreased superoxide dismutase activity], in PC12 Cells (PMID 22524206)
- TXNIP protein affects the reaction [Glucose results in decreased superoxide dismutase activity], in Cell Line (PMID 29031534)
- zinc protoporphyrin inhibits the reaction [cobaltiprotoporphyrin inhibits the reaction [Glucose results in decreased superoxide dismutase activity]], in Myocytes, Cardiac, Cells, Cultured (PMID 24810525)
- zinc protoporphyrin inhibits the reaction [Propofol inhibits the reaction [Glucose results in decreased superoxide dismutase activity]], in Myocytes, Cardiac, Cells, Cultured (PMID 24810525)
- [argan oil co-treated with Glucose] results in decreased superoxide-generating NADPH oxidase activity, in Epididymis (PMID 29165388)
- argan oil inhibits the reaction [Glucose results in increased superoxide-generating NADPH oxidase activity], in Aorta, Thoracic (PMID 29165388)
- argan oil inhibits the reaction [Glucose results in increased superoxide-generating NADPH oxidase activity], in Muscle, Skeletal (PMID 29165388)
- [Corn Oil co-treated with Glucose] results in increased superoxide-generating NADPH oxidase activity, in Aorta, Thoracic (PMID 29165388)
- [Corn Oil co-treated with Glucose] results in increased superoxide-generating NADPH oxidase activity, in Muscle, Skeletal (PMID 29165388)
- [Corn Oil co-treated with Glucose] results in increased superoxide-generating NADPH oxidase activity, in Epididymis (PMID 29165388)
- Glucose results in increased superoxide-generating NADPH oxidase activity, in Aorta, Thoracic (PMID 29165388)
- Glucose results in increased superoxide-generating NADPH oxidase activity, in Muscle, Skeletal (PMID 29165388)
- Glucose results in increased superoxide-generating NADPH oxidase activity, in Aorta, Thoracic, Myocytes, Smooth Muscle, Cells, Cultured (PMID 19854265)
- PRKCB protein affects the reaction [Glucose results in increased superoxide-generating NADPH oxidase activity], in Aorta, Thoracic, Myocytes, Smooth Muscle, Cells, Cultured (PMID 19854265)
- puerarin inhibits the reaction [Glucose results in increased superoxide-generating NADPH oxidase activity], in Aorta, Thoracic, Myocytes, Smooth Muscle, Cells, Cultured (PMID 19854265)
- Glucose results in decreased translation, in Embryo, Mammalian, Sensory Receptor Cells, Cells, Cultured (PMID 22413817)
- Glucose results in increased translation, in Testis, Spermatids (PMID 7251582)
- Iodoacetates inhibits the reaction [Glucose results in increased translation], in Testis, Spermatids (PMID 7251582)
- KU-32 compound inhibits the reaction [Glucose results in decreased translation], in Embryo, Mammalian, Sensory Receptor Cells, Cells, Cultured (PMID 22413817)
- Sodium Fluoride inhibits the reaction [Glucose results in increased translation], in Testis, Spermatids (PMID 7251582)
- argan oil inhibits the reaction [[Glucose affects triglyceride biosynthetic process] which results in increased abundance of Triglycerides], in Plasma (PMID 29165388)
- Corn Oil inhibits the reaction [[Glucose affects triglyceride biosynthetic process] which results in increased abundance of Triglycerides], in Plasma (PMID 29165388)
- Glucose affects triglyceride biosynthetic process, in Plasma (PMID 29165388)
- [Glucose affects triglyceride biosynthetic process] which results in increased abundance of Triglycerides, in Plasma (PMID 29165388)
- [INS1 protein co-treated with Glucose] promotes the reaction [[Oleic Acid co-treated with Linoleic Acid] results in increased triglyceride biosynthetic process], in Hepatocytes, Cell Line (PMID 28552552)
- UCP1 protein inhibits the reaction [Glucose results in increased UDP-N-acetylglucosamine biosynthetic process], in Aorta, Endothelial Cells (PMID 14523042)
- Glucose results in increased vascular associated smooth muscle cell proliferation, in Aorta, Thoracic, Myocytes, Smooth Muscle, Cells, Cultured (PMID 19854265)
- puerarin inhibits the reaction [Glucose results in increased vascular associated smooth muscle cell proliferation], in Aorta, Thoracic, Myocytes, Smooth Muscle, Cells, Cultured (PMID 19854265)
- 1,3-dipropyl-8-cyclopentylxanthine inhibits the reaction [Glucose results in increased vasodilation], in Jejunum, Blood Vessels (PMID 20452612)
- Glucose results in increased vasodilation, in Kidney (PMID 3882500)
- Glucose results in increased vasodilation, in Jejunum, Blood Vessels (PMID 20452612)
- Prostaglandins affects the reaction [Glucose results in increased vasodilation], in Kidney (PMID 3882500)
- 8-Bromo Cyclic Adenosine Monophosphate inhibits the reaction [Glucose results in increased voltage-gated potassium channel activity], in Pancreas, Insulin-Secreting Cells, Cells, Cultured (PMID 29183753)
- Glucose results in increased voltage-gated potassium channel activity, in Pancreas, Insulin-Secreting Cells, Cells, Cultured (PMID 29183753)
- KMUP 1 inhibits the reaction [Glucose results in increased voltage-gated potassium channel activity], in Pancreas, Insulin-Secreting Cells, Cells, Cultured (PMID 29183753)
- N-(2-(4-bromocinnamylamino)ethyl)-5-isoquinolinesulfonamide inhibits the reaction [KMUP 1 inhibits the reaction [Glucose results in increased voltage-gated potassium channel activity]], in Pancreas, Insulin-Secreting Cells, Cells, Cultured (PMID 29183753)
